MNXR119106: dTDP-4-dehydro-6-deoxy-alpha-D-gulose 4-ketoreductase

Reaction: NAD(P) (MNXM137) + dTDP-6-deoxy-alpha-D-allose (MNXM7335) = NAD(P)H (MNXM162231) + dTDP-4-dehydro-6-deoxy-alpha-D-allose (MNXM7334)
Not balanced or not checked.
Compounds:
- NAD(P) (MNXM137; metacycM:NAD-P-OR-NOP), C21H25N7O14P2*, charge -1, SMILES [*]O[C@@H]1[C@H](O)[C@@H](COP(=O)([O-])OP(=O)([O-])OC[C@H]2O[C@@H]([N+]3=CC=CC(C(N)=O)=C3)[C@H](O)[C@@H]2O)O[C@H]1N1C=NC2=C(N)N=CN=C21
- dTDP-6-deoxy-alpha-D-allose (MNXM7335; chebi:74143), C16H24N2O15P2, charge -2, SMILES CC1=CN([C@H]2C[C@H](O)[C@@H](COP(=O)([O-])OP(=O)([O-])O[C@H]3O[C@H](C)[C@@H](O)[C@@H](O)[C@H]3O)O2)C(=O)NC1=O
- NAD(P)H (MNXM162231; metacycM:NADH-P-OR-NOP), C21H26N7O14P2*, charge -2, SMILES [*]O[C@@H]1[C@H](O)[C@@H](COP(=O)([O-])OP(=O)([O-])OC[C@H]2O[C@@H](N3C=CCC(C(N)=O)=C3)[C@H](O)[C@@H]2O)O[C@H]1N1C=NC2=C1N=CN=C2N
- dTDP-4-dehydro-6-deoxy-alpha-D-allose (MNXM7334; chebi:76253), C16H22N2O15P2, charge -2, SMILES CC1=CN([C@H]2C[C@H](O)[C@@H](COP(=O)([O-])OP(=O)([O-])O[C@H]3O[C@H](C)C(=O)[C@@H](O)[C@H]3O)O2)C(=O)NC1=O
EC numbers: 1.1.1.364 (dTDP-4-dehydro-6-deoxy-alpha-D-gulose 4-ketoreductase)

The same reaction in each source database:
- MetaCyc RXN-15048: dTDP-6-deoxy-alpha-D-allose + NAD(P)+ <= dTDP-4-dehydro-6-deoxy-alpha-D-gulose + NAD(P)H + H+
- ModelSEED rxn40699: dTDP-6-deoxy-D-allose + NAD-P-OR-NOP = H+ + dTDP-4-oxo-6-deoxy-D-allose + NADH-P-OR-NOP
